A biochemical reaction

Equation
Dimethylallyl diphosphate + NADP+ + H2O <=> 1-Hydroxy-2-methyl-2-butenyl 4-diphosphate + NADPH + H+

Pathways
- Terpenoid backbone biosynthesis (map00900)
- Biosynthesis of secondary metabolites (map01110)

This reaction is dimethyallyl diphosphate:NADP+ oxidoreductase.
KEGG reaction R07219

Enzymes
- Transferred to (EC 1.17.1.2)

Orthologs
- 4-hydroxy-3-methylbut-2-en-1-yl diphosphate reductase (ispH, lytB, K03527): Arabidopsis HDR; E. coli ispH
